MNXR201164: reaction in the MetaNetX namespace

Reaction: diphosphate + (6E)-nerolidol = (2Z,6E)-farnesyl diphosphate + H2O
Mass and charge balanced.
Compounds:
- diphosphate (MNXM11; chebi:33019), HO7P2, charge -3, SMILES [H]OP(=O)([O-])OP(=O)([O-])[O-]
- (6E)-nerolidol (MNXM746378; chebi:141283), C15H26O, charge 0, SMILES C=CC(C)(O)CC/C=C(\C)CCC=C(C)C
- (2Z,6E)-farnesyl diphosphate (MNXM868; chebi:162247), C15H25O7P2, charge -3, SMILES CC(C)=CCC/C(C)=C/CC/C(C)=C\COP(=O)([O-])OP(=O)([O-])[O-]
- H2O (WATER; mnx:WATER), H2O, charge 0, SMILES [H]O[H]

The same reaction in each source database:
- Rhea 68820: (2Z,6E)-farnesyl diphosphate + H2O = (6E)-nerolidol + diphosphate
